Pathway figure: The role of the PpSnRK1A‐PpLBD16 pathway in H2S‐induced LR formation
Paper: Hydrogen sulfide promotes lateral root formation in peach through persulfidation of SnRK1α kinase. Xuelian Wu, et al. Plant Biotechnol J. 2025 Oct;23(10). PMC12483961, F9

Caption: Model for the role of the PpSnRK1α‐PpLBD16 pathway in H2S‐induced LR formation. Under the application of exogenous H2S, H2S activates PpSnRK1α by persulfidating C419 and C430 residues and through its interaction with PpLBD16 in the nucleus, PpSnRK1α increases PpLBD16's transcriptional regulation of the downstream LR development‐associated genes, PpCNGC1 and PpEXPB2, ultimately promoting LR formation. Moreover, the persulfidation by H2S leads to the nuclear translocation of PpSnRK1α, enhancing its nuclear localisation, which may strengthen the regulation of the downstream genes
